A logical model (Homo sapiens)


Species
- Nrf2/Maf_complex: symbol csa2; levels 0-1
- BACH1/Maf_complex: symbol csa4; levels 0-1
- ALAS1:ALAS2_complex: symbol csa5; levels 0-1; fixed; UniProt P13196 ALAS1; UniProt P22557 ALAS2
- Ubiquitin Ligase Complex_complex_cell: symbol csa8; levels 0-1; UniProt Q14145 KEAP1; UniProt Q15843 NEDD8; UniProt Q13618 CUL3; UniProt P62877 RBX1; UniProt Q16236 NFE2L2; InterPro IPR000608
- Ubiquitin Ligase Complex_complex_cell: symbol csa10; levels 0-1; UniProt Q14145 KEAP1; UniProt Q15843 NEDD8; UniProt Q13618 CUL3; UniProt P62877 RBX1; UniProt Q16236 NFE2L2; UniProt P0CG48 UBC; InterPro IPR000608
- SLC40A1:CP:Cu2+_complex: symbol csa12; levels 0-1; UniProt P00450 CP; UniProt Q9NP59 SLC40A1; CHEBI:29036
- CYBRD1:Heme_complex: symbol csa13; levels 0-1; fixed; UniProt Q53TN4 CYBRD1; CHEBI:30413
- ALAD:Zn2+_complex: symbol csa14; levels 0-1; fixed; UniProt P13716 ALAD; CHEBI:29105
- CUL3:RBX1_complex: symbol csa19; levels 0-1; fixed; UniProt Q13618 CUL3; UniProt P62877 RBX1
- SLC40A1:HEPH:Cu2+_complex: symbol csa22; levels 0-1; fixed; UniProt Q9BQS7 HEPH; UniProt Q9NP59 SLC40A1; CHEBI:28694
- TFRC:holoTF_complex_cell: symbol csa27; levels 0-1; UniProt P02787 TF; CHEBI:29034; UniProt P02786 TFRC
- TFRC:holoTF_complex_endosome: symbol csa29; levels 0-1; UniProt P02787 TF; CHEBI:29034; UniProt P02786 TFRC
- TFRC:TF_complex_endosome: symbol csa30; levels 0-1; UniProt P02787 TF; UniProt P02786 TFRC
- TFRC:TF_complex_cell: symbol csa31; levels 0-1; UniProt P02787 TF; UniProt P02786 TFRC
- Ubiquitin Ligase Complex_complex_cell: symbol csa32; levels 0-1; UniProt Q14145 KEAP1; UniProt Q15843 NEDD8; UniProt Q13618 CUL3; UniProt P62877 RBX1; UniProt Q16236 NFE2L2; UniProt P0CG48 UBC; InterPro IPR000608
- HMBS:DIPY_complex: symbol csa15; levels 0-1; fixed; CHEBI:36319; UniProt P08397 HMBS
- TXNIP:NLRP3_complex: symbol csa74; levels 0-1; UniProt Q9H3M7 TXNIP; UniProt Q96P20 NLRP3
- NLRP3:SUGT1:HSP90_complex: symbol csa72; levels 0-1; UniProt P08238 HSP90AB1; UniProt Q96P20 NLRP3; UniProt Q9Y2Z0 SUGT1
- Nf-KB Complex_complex: symbol csa101; levels 0-1; fixed; UniProt P19838 NFKB1; UniProt Q04206 RELA; UniProt Q00653 NFKB2
- BLVRA:Zn2+_complex: symbol csa21; levels 0-1; CHEBI:29805; UniProt P53004 BLVRA
- Thioredoxin:TXNIP_complex: symbol csa69; levels 0-1; UniProt P10599 TXN; UniProt Q9H3M7 TXNIP
- PSTPIP1 trimer:Pyrin trimer_complex: symbol csa83; levels 0-1; UniProt O15553 MEFV; UniProt O43586 PSTPIP1
- Pyrin trimer:ASC_complex: symbol csa88; levels 0-1; UniProt O15553 MEFV; UniProt Q9ULZ3 PYCARD
- Pyrin trimer_complex: symbol csa85; levels 0-1; fixed; UniProt O15553 MEFV
- NLRP3 oligomer:ASC:Caspase1_complex: symbol csa78; levels 0-1; UniProt P29466 CASP1; UniProt Q9ULZ3 PYCARD; CHEBI:36080
- Ferritin_complex: symbol csa11; levels 0-1; UniProt P02794 FTH1
- ALB/BIL_complex: symbol csa3; levels 0-1; UniProt P02768 ALB; CHEBI:16990
- Caspase-1 Tetramer_complex: symbol csa93; levels 0-1; UniProt P29466 CASP1
- CASP1(120-197):CASP1(317-404)_complex: symbol csa94; levels 0-1; UniProt P29466 CASP1
- PPO:FAD_complex: symbol csa17; levels 0-1; fixed; CHEBI:16238; UniProt P50336 PPOX
- MAF: symbol sa5; levels 0-1; fixed; UniProt O75444 MAF
- NRF2_empty: symbol sa6; levels 0-1; fixed; UniProt Q16236 NFE2L2
- Panhematin_drug: symbol sa20; levels 0-1; fixed; CHEBI:50385
- Heme_simple_molecule_cell: symbol sa21; levels 0-1; CHEBI:30413
- Biliverdin_simple_molecule: symbol sa22; levels 0-1; CHEBI:17033
- Heme_simple_molecule_mitochondrial matrix: symbol sa23; levels 0-1; CHEBI:30413
- O2_simple_molecule_cell: symbol sa24; levels 0-1; fixed; CHEBI:15379
- NADPH_simple_molecule: symbol sa25; levels 0-1; fixed; CHEBI:16474
- H2O_simple_molecule_cell: symbol sa26; levels 0-1; CHEBI:15377
- NADP+_simple_molecule: symbol sa27; levels 0-1; CHEBI:18009
- Fe2+_ion_cell: symbol sa28; levels 0-1; CHEBI:29033
- HMOX1_cell: symbol sa29; levels 0-1; UniProt P09601 HMOX1
- FLVCR1-2: symbol sa30; levels 0-1; fixed; UniProt Q9Y5Y0 FLVCR1
- CO_simple_molecule: symbol sa31; levels 0-1; CHEBI:17245
- Bilirubin_simple_molecule: symbol sa32; levels 0-1; CHEBI:16990
- BLVRB: symbol sa36; levels 0-1; UniProt P30043 BLVRB
- ABCC1: symbol sa39; levels 0-1; UniProt P02768 ALB
- NRF2_phosphorylated_nucleus: symbol sa43; levels 0-1; UniProt Q16236 NFE2L2
- BACH1: symbol sa44; levels 0-1; UniProt O14867 BACH1; GeneID 571
- miRNA-155_rna: symbol sa48; levels 0-1; fixed; GeneID 406947
- HMOX1_rna: symbol sa50; levels 0-1; GeneID 3162
- FECH: symbol sa53; levels 0-1; UniProt P22830 FECH
- PRIN9_simple_molecule_mitochondrial matrix: symbol sa54; levels 0-1; CHEBI:15430
- Fe2+_ion_mitochondrial matrix: symbol sa55; levels 0-1; fixed; CHEBI:29033
- Pb2+_ion: symbol sa56; levels 0-1; fixed; CHEBI:27889
- H+_ion_mitochondrial matrix: symbol sa57; levels 0-1; CHEBI:15378
- SUCC-CoA_simple_molecule: symbol sa65; levels 0-1; fixed; CHEBI:57292
- Gly_simple_molecule: symbol sa68; levels 0-1; fixed; CHEBI:57305
- dALA_simple_molecule_mitochondrial matrix: symbol sa69; levels 0-1; CHEBI:356416
- CO2_simple_molecule_mitochondrial matrix: symbol sa70; levels 0-1; CHEBI:16526
- CoA-SH_simple_molecule: symbol sa71; levels 0-1; CHEBI:15346
- dALA_simple_molecule_cell: symbol sa72; levels 0-1; CHEBI:356416
- KEAP1: symbol sa78; levels 0-1; fixed; UniProt Q14145 KEAP1
- PBG_simple_molecule: symbol sa101; levels 0-1; CHEBI:58126
- H+_ion_cell: symbol sa104; levels 0-1; CHEBI:15378
- HMBL_simple_molecule: symbol sa105; levels 0-1; CHEBI:57845
- NH4+_ion: symbol sa107; levels 0-1; CHEBI:28938
- URO3_simple_molecule: symbol sa111; levels 0-1; CHEBI:15437
- UROS: symbol sa112; levels 0-1; fixed; UniProt P10746 UROS
- COPRO3_simple_molecule_cell: symbol sa113; levels 0-1; CHEBI:15439
- UROD: symbol sa114; levels 0-1; fixed; UniProt P06132 UROD
- COPRO3_simple_molecule_mitochondrion: symbol sa115; levels 0-1; CHEBI:15439
- PPGEN9_simple_molecule: symbol sa116; levels 0-1; CHEBI:15435
- PRIN9_simple_molecule_mitochondrion: symbol sa117; levels 0-1; CHEBI:15430
- CPOX: symbol sa118; levels 0-1; fixed; UniProt P36551 CPOX
- O2_simple_molecule_mitochondrion: symbol sa121; levels 0-1; fixed; CHEBI:15379
- CO2_simple_molecule_mitochondrion: symbol sa122; levels 0-1; CHEBI:16526
- H2O2_simple_molecule: symbol sa123; levels 0-1; CHEBI:16240
- Dimethly fumarate_drug: symbol sa126; levels 0-1; fixed; CHEBI:76004
- Ferroptosis_phenotype: symbol sa127; levels 0-1; GO:0097707
- Poly-unsaturated fatty acid_simple_molecule: symbol sa128; levels 0-1; fixed; CHEBI:26208
- Lipid Peroxide_simple_molecule: symbol sa130; levels 0-1; CHEBI:61051
- Fe2+_ion_default_compartment: symbol sa135; levels 0-1; CHEBI:29033
- Fe3+_ion_default_compartment: symbol sa138; levels 0-1; CHEBI:29034
- SLC40A1_rna: symbol sa140; levels 0-1; GeneID 30061
- NCOA4: symbol sa141; levels 0-1; fixed; UniProt Q13772 NCOA4
- FTH1_rna: symbol sa144; levels 0-1; GeneID 2495
- FTL_rna: symbol sa145; levels 0-1; GeneID 2512
- FECH_rna: symbol sa147; levels 0-1; GeneID 2235
- BLVRA_rna: symbol sa150; levels 0-1; GeneID 644
- BLVRB_rna: symbol sa151; levels 0-1; GeneID 645
- Fe(3+)O(OH)_simple_molecule: symbol sa152; levels 0-1; CHEBI:78619
- O2_simple_molecule_default_compartment: symbol sa156; levels 0-1; fixed; CHEBI:15379
- H+_ion_default_compartment: symbol sa157; levels 0-1; fixed; CHEBI:15378
- H2O_simple_molecule_default_compartment: symbol sa158; levels 0-1; CHEBI:15377
- SLC11A2: symbol sa164; levels 0-1; fixed; UniProt P49281 SLC11A2
- Reactive Oxygen Species_simple_molecule: symbol sa165; levels 0-1; CHEBI:26523
- Lipid alcohol_simple_molecule: symbol sa166; levels 0-1; CHEBI:24026
- GPX4: symbol sa167; levels 0-1; fixed; UniProt P36969 GPX4
- HMOX1_cell_active: symbol sa168; levels 0-1
- ORF3a: symbol sa169; levels 0-1; fixed; UniProt P0DTC3
- ORF9c: symbol sa171; levels 0-1; fixed
- CAND1: symbol sa189; levels 0-1; fixed; UniProt Q86VP6 CAND1
- PKC: symbol sa190; levels 0-1; fixed; InterPro IPR012233
- NRF2_phosphorylated_cell: symbol sa3; levels 0-1; UniProt Q16236 NFE2L2
- e-_ion_default_compartment: symbol sa195; levels 0-1; fixed; CHEBI:10545
- FLVCR1-1: symbol sa196; levels 0-1; fixed; UniProt Q9Y5Y0 FLVCR1
- Heme_simple_molecule_default_compartment: symbol sa197; levels 0-1; CHEBI:30413
- ABCG2: symbol sa198; levels 0-1; fixed; UniProt Q9UNQ0 ABCG2
- ATP_simple_molecule: symbol sa203; levels 0-1; fixed; CHEBI:30616
- ADP_simple_molecule: symbol sa204; levels 0-1; CHEBI:456216
- Pi_simple_molecule: symbol sa205; levels 0-1; CHEBI:18367
- Transferrin: symbol sa214; levels 0-1; UniProt P02787 TF
- Fe3+_ion_endosome: symbol sa229; levels 0-1; CHEBI:29034
- Fe2+_ion_endosome: symbol sa238; levels 0-1; CHEBI:29033
- MCOLN1: symbol sa241; levels 0-1; fixed; UniProt Q9GZU1 MCOLN1
- e-_ion_endosome: symbol sa242; levels 0-1; fixed; CHEBI:10545
- STEAP3: symbol sa243; levels 0-1; fixed; UniProt Q658P3 STEAP3
- NRF2_ubiquitinated: symbol sa249; levels 0-1
- NLRP3_cell: symbol sa362; levels 0-1; UniProt Q96P20 NLRP3
- TXNIP: symbol sa363; levels 0-1; UniProt Q9H3M7 TXNIP
- TXN_cell: symbol sa364; levels 0-1; fixed; UniProt P10599 TXN
- TXN_cell: symbol sa366; levels 0-1; UniProt P10599 TXN
- NLRP3_rna: symbol sa367; levels 0-1; GeneID 114548
- ASC: symbol sa375; levels 0-1; fixed; UniProt Q9ULZ3 PYCARD
- PSTPIP1: symbol sa377; levels 0-1; fixed; UniProt O43586 PSTPIP1
- CTSG: symbol sa381; levels 0-1; fixed; UniProt P08311 CTSG
- CASP1_cell: symbol sa382; levels 0-1; UniProt P29466 CASP1
- CASP1_cell: symbol sa385; levels 0-1; UniProt P29466 CASP1
- proIL-1B_cell: symbol sa460; levels 0-1; UniProt P01584 IL1B
- proIL-18_cell: symbol sa461; levels 0-1; UniProt Q14116 IL18
- proIL-1B_cell: symbol sa462; levels 0-1; fixed; UniProt P01584 IL1B
- proIL-18_cell: symbol sa463; levels 0-1; fixed; UniProt Q14116 IL18
- IL-1B_cell: symbol sa464; levels 0-1; UniProt P01584 IL1B
- IL-18_cell: symbol sa465; levels 0-1; UniProt Q14116 IL18
- IL-1B_default_compartment: symbol sa466; levels 0-1; UniProt P01584 IL1B
- IL-18_default_compartment: symbol sa467; levels 0-1; UniProt Q14116 IL18
- NLRP3_cell_active: symbol sa468; levels 0-1
- SARS Orf3a: symbol sa469; levels 0-1; fixed; UniProt P59632
- SARS E: symbol sa471; levels 0-1; fixed; UniProt P59637 E
- NLRP3 Elicitor Small Molecules_simple_molecule: symbol sa494; levels 0-1; fixed; CHEBI:46661; CHEBI:16336; CHEBI:30563
- NLRP3 Elicitor Proteins: symbol sa495; levels 0-1; fixed; UniProt P05067 APP; UniProt P09616 hly
- CK2: symbol sa526; levels 0-1; fixed
- DAMPs_phenotype: symbol sa527; levels 0-1; fixed; GO:0002221
- PAMPs_phenotype: symbol sa528; levels 0-1; fixed; GO:0002221

Logical rules
- Nrf2/Maf_complex: level 1 if sa43 = 1 and sa5 = 1; otherwise 0
   inputs: NRF2_phosphorylated_nucleus (activates), MAF (activates)
   PMID 31827672, PMID 29717933
- BACH1/Maf_complex: level 1 if sa5 = 1 and sa44 = 1; otherwise 0
   inputs: MAF (activates), BACH1 (activates)
   PMID 28082120
   https://www.sciencedirect.com/science/article/pii/S0002944016305326
- Ubiquitin Ligase Complex_complex_cell (csa8): level 1 if sa189 = 0 or csa19 = 1 or sa6 = 1 and sa78 = 1 and sa126 = 0; otherwise 0
   inputs: CAND1 (inhibits), CUL3:RBX1_complex (activates), NRF2_empty (activates), KEAP1 (activates), Dimethly fumarate_drug (inhibits)
   PMID 20486766, PMID 31692987, PMID 15572695, PMID 20486766, PMID 31692987, PMID 16449638
- Ubiquitin Ligase Complex_complex_cell (csa10): level 1 if csa8 = 1; otherwise 0
   inputs: Ubiquitin Ligase Complex_complex_cell (csa8) (activates)
   PMID 20486766, PMID 31692987, PMID 15572695
   https://www.ncbi.nlm.nih.gov/pmc/articles/PMC2966484/figure/f5/
- SLC40A1:CP:Cu2+_complex: level 1 if sa140 = 1; otherwise 0
   inputs: SLC40A1_rna (activates)
- TFRC:holoTF_complex_cell: level 1 if csa31 = 1 or sa138 = 1 and sa214 = 1; otherwise 0
   inputs: TFRC:TF_complex_cell (activates), Fe3+_ion_default_compartment (activates), Transferrin (activates)
   Reactome ID: R-HSA-917987.1 Reactome ID: R-HSA-917839.1 Reactome ID: R-HSA-917888.2
- TFRC:holoTF_complex_endosome: level 1 if csa27 = 1; otherwise 0
   inputs: TFRC:holoTF_complex_cell (activates)
   Reactome ID: R-HSA-917807.2
- TFRC:TF_complex_endosome: level 1 if csa29 = 1; otherwise 0
   inputs: TFRC:holoTF_complex_endosome (activates)
   Reactome ID: R-HSA-917835.1
- TFRC:TF_complex_cell: level 1 if csa30 = 1; otherwise 0
   inputs: TFRC:TF_complex_endosome (activates)
   Reactome ID: R-HSA-917814.1
- Ubiquitin Ligase Complex_complex_cell (csa32): level 1 if csa10 = 1; otherwise 0
   inputs: Ubiquitin Ligase Complex_complex_cell (csa10) (activates)
- TXNIP:NLRP3_complex: level 1 if sa362 = 1 and sa363 = 1; otherwise 0
   inputs: NLRP3_cell (activates), TXNIP (activates)
   https://identifiers.org/reactome:R-HSA-1250272.3
- NLRP3:SUGT1:HSP90_complex: level 1 if csa72 = 1 or sa367 = 1; otherwise 0
   inputs: NLRP3:SUGT1:HSP90_complex (activates), NLRP3_rna (activates)
   Reactome ID: R-HSA-873951.2 Reactome ID: R-HSA-874087.2 https://identifiers.org/reactome:R-HSA-9603905.2
- BLVRA:Zn2+_complex: level 1 if sa150 = 1; otherwise 0
   inputs: BLVRA_rna (activates)
- Thioredoxin:TXNIP_complex: level 1 if sa363 = 1 and sa364 = 1; otherwise 0
   inputs: TXNIP (activates), TXN_cell (sa364) (activates)
   Reactome ID: R-HSA-1250264.2
- PSTPIP1 trimer:Pyrin trimer_complex: level 1 if csa85 = 1 and sa377 = 1; otherwise 0
   inputs: Pyrin trimer_complex (activates), PSTPIP1 (activates)
   Reactome ID: R-HSA-879221.2
- Pyrin trimer:ASC_complex: level 1 if sa375 = 1 and csa85 = 1; otherwise 0
   inputs: ASC (activates), Pyrin trimer_complex (activates)
   Reactome ID: R-HSA-877361.2
- NLRP3 oligomer:ASC:Caspase1_complex: level 1 if sa468 = 1 and sa375 = 1 or csa78 = 1 and sa381 = 1; otherwise 0
   inputs: NLRP3_cell_active (activates), ASC (activates), NLRP3 oligomer:ASC:Caspase1_complex (activates), CTSG (activates)
   Reactome ID: R-HSA-844612.2 Reactome ID: R-HSA-844610.2 Reactome ID: R-HSA-448678.3
- Ferritin_complex: level 1 if sa144 = 1 or sa145 = 1; otherwise 0
   inputs: FTH1_rna (activates), FTL_rna (activates)
- ALB/BIL_complex: level 1 if sa32 = 1 and sa39 = 1; otherwise 0
   inputs: Bilirubin_simple_molecule (activates), ABCC1 (activates)
   Reactome ID: R-HSA-9661432.1 Reactome ID: R-HSA-9661405.1
- Caspase-1 Tetramer_complex: level 1 if csa94 = 1; otherwise 0
   inputs: CASP1(120-197):CASP1(317-404)_complex (activates)
   Reactome ID: R-HSA-448702.2
- CASP1(120-197):CASP1(317-404)_complex: level 1 if csa78 = 1 and sa381 = 1 or csa78 = 1 and sa381 = 1; otherwise 0
   inputs: NLRP3 oligomer:ASC:Caspase1_complex (activates), CTSG (activates)
   Reactome ID: R-HSA-448673.1 Reactome ID: R-HSA-448678.3 Reactome ID: R-HSA-448678.3
- Heme_simple_molecule_cell: level 1 if sa23 = 1 and sa30 = 1; otherwise 0
   inputs: Heme_simple_molecule_mitochondrial matrix (activates), FLVCR1-2 (activates)
   Reactome ID: R-HSA-9661408.1
- Biliverdin_simple_molecule: level 1 if sa21 = 1 and sa24 = 1 and sa25 = 1 and sa168 = 1; otherwise 0
   inputs: Heme_simple_molecule_cell (activates), O2_simple_molecule_cell (activates), NADPH_simple_molecule (activates), HMOX1_cell_active (activates)
   Reactome ID: R-HSA-189398.2
- Heme_simple_molecule_mitochondrial matrix: level 1 if sa54 = 1 and sa55 = 1 and sa53 = 1 and sa56 = 0; otherwise 0
   inputs: PRIN9_simple_molecule_mitochondrial matrix (activates), Fe2+_ion_mitochondrial matrix (activates), FECH (activates), Pb2+_ion (inhibits)
   Reactome ID: R-HSA-189465.2
- H2O_simple_molecule_cell: level 1 if sa21 = 1 and sa24 = 1 and sa25 = 1 and sa168 = 1 or sa72 = 1 and csa14 = 1; otherwise 0
   inputs: Heme_simple_molecule_cell (activates), O2_simple_molecule_cell (activates), NADPH_simple_molecule (activates), HMOX1_cell_active (activates), dALA_simple_molecule_cell (activates), ALAD:Zn2+_complex (activates)
   Reactome ID: R-HSA-189398.2 Reactome ID: R-HSA-189439.2
- NADP+_simple_molecule: level 1 if sa21 = 1 and sa24 = 1 and sa25 = 1 and sa168 = 1 or (sa36 = 1 or csa21 = 1) and sa22 = 1 and sa25 = 1; otherwise 0
   inputs: Heme_simple_molecule_cell (activates), O2_simple_molecule_cell (activates), NADPH_simple_molecule (activates), HMOX1_cell_active (activates), Biliverdin_simple_molecule (activates), BLVRB (activates), BLVRA:Zn2+_complex (activates)
   Reactome ID: R-HSA-189398.2 Reactome ID: R-HSA-189384.4
- Fe2+_ion_cell: level 1 if sa21 = 1 and sa24 = 1 and sa25 = 1 and sa168 = 1 or sa135 = 1 and sa164 = 1 or sa28 = 1 or sa238 = 1 and sa241 = 1; otherwise 0
   inputs: Heme_simple_molecule_cell (activates), O2_simple_molecule_cell (activates), NADPH_simple_molecule (activates), HMOX1_cell_active (activates), Fe2+_ion_default_compartment (activates), SLC11A2 (activates), Fe2+_ion_cell (activates), Fe2+_ion_endosome (activates), MCOLN1 (activates)
   Reactome ID: R-HSA-189398.2 Reactome ID: R-HSA-435349.1 Reactome ID: R-HSA-917936.1
- HMOX1_cell: level 1 if sa50 = 1; otherwise 0
   inputs: HMOX1_rna (activates)
- CO_simple_molecule: level 1 if sa21 = 1 and sa24 = 1 and sa25 = 1 and sa168 = 1; otherwise 0
   inputs: Heme_simple_molecule_cell (activates), O2_simple_molecule_cell (activates), NADPH_simple_molecule (activates), HMOX1_cell_active (activates)
   Reactome ID: R-HSA-189398.2
- Bilirubin_simple_molecule: level 1 if (sa36 = 1 or csa21 = 1) and sa22 = 1 and sa25 = 1; otherwise 0
   inputs: Biliverdin_simple_molecule (activates), NADPH_simple_molecule (activates), BLVRB (activates), BLVRA:Zn2+_complex (activates)
   Reactome ID: R-HSA-189384.4
- BLVRB: level 1 if sa151 = 1; otherwise 0
   inputs: BLVRB_rna (activates)
- ABCC1: level 1 if sa171 = 1; otherwise 0
   inputs: ORF9c (activates)
- NRF2_phosphorylated_nucleus: level 1 if sa3 = 1; otherwise 0
   inputs: NRF2_phosphorylated_cell (activates)
   PMID 12198130
- BACH1: level 1 if sa48 = 0; otherwise 0
   inputs: miRNA-155_rna (inhibits)
   PMID 28082120, PMID 21982894
- HMOX1_rna: level 1 if csa2 = 1 and csa4 = 0; otherwise 0
   inputs: Nrf2/Maf_complex (activates), BACH1/Maf_complex (inhibits)
   PMID 10473555, PMID 31827672, PMID 30692038, PMID 29717933
- FECH: level 1 if sa147 = 1; otherwise 0
   inputs: FECH_rna (activates)
- PRIN9_simple_molecule_mitochondrial matrix: level 1 if sa117 = 1; otherwise 0
   inputs: PRIN9_simple_molecule_mitochondrion (activates)
   Reactome ID: R-HSA-189457.2
- H+_ion_mitochondrial matrix: level 1 if sa54 = 1 and sa55 = 1 and sa53 = 1 and sa56 = 0; otherwise 0
   inputs: PRIN9_simple_molecule_mitochondrial matrix (activates), Fe2+_ion_mitochondrial matrix (activates), FECH (activates), Pb2+_ion (inhibits)
   Reactome ID: R-HSA-189465.2
- dALA_simple_molecule_mitochondrial matrix: level 1 if sa65 = 1 and sa68 = 1 and sa57 = 1 and csa5 = 1 and sa23 = 0 and sa20 = 0; otherwise 0
   inputs: SUCC-CoA_simple_molecule (activates), Gly_simple_molecule (activates), H+_ion_mitochondrial matrix (activates), ALAS1:ALAS2_complex (activates), Heme_simple_molecule_mitochondrial matrix (inhibits), Panhematin_drug (inhibits)
   PMID 25446301
   Reactome ID: R-HSA-189442.3
- CO2_simple_molecule_mitochondrial matrix: level 1 if sa65 = 1 and sa68 = 1 and sa57 = 1 and csa5 = 1 and sa23 = 0 and sa20 = 0; otherwise 0
   inputs: SUCC-CoA_simple_molecule (activates), Gly_simple_molecule (activates), H+_ion_mitochondrial matrix (activates), ALAS1:ALAS2_complex (activates), Heme_simple_molecule_mitochondrial matrix (inhibits), Panhematin_drug (inhibits)
   PMID 25446301
   Reactome ID: R-HSA-189442.3
- CoA-SH_simple_molecule: level 1 if sa65 = 1 and sa68 = 1 and sa57 = 1 and csa5 = 1 and sa23 = 0 and sa20 = 0; otherwise 0
   inputs: SUCC-CoA_simple_molecule (activates), Gly_simple_molecule (activates), H+_ion_mitochondrial matrix (activates), ALAS1:ALAS2_complex (activates), Heme_simple_molecule_mitochondrial matrix (inhibits), Panhematin_drug (inhibits)
   PMID 25446301
   Reactome ID: R-HSA-189442.3
- dALA_simple_molecule_cell: level 1 if sa69 = 1; otherwise 0
   inputs: dALA_simple_molecule_mitochondrial matrix (activates)
   Reactome ID: R-HSA-189456.2
- PBG_simple_molecule: level 1 if sa72 = 1 and csa14 = 1; otherwise 0
   inputs: dALA_simple_molecule_cell (activates), ALAD:Zn2+_complex (activates)
   Reactome ID: R-HSA-189439.2
- H+_ion_cell: level 1 if sa72 = 1 and csa14 = 1; otherwise 0
   inputs: dALA_simple_molecule_cell (activates), ALAD:Zn2+_complex (activates)
   Reactome ID: R-HSA-189439.2
- HMBL_simple_molecule: level 1 if sa101 = 1 and sa26 = 1 and csa15 = 1; otherwise 0
   inputs: PBG_simple_molecule (activates), H2O_simple_molecule_cell (activates), HMBS:DIPY_complex (activates)
   Reactome ID: R-HSA-189406.2
- NH4+_ion: level 1 if sa101 = 1 and sa26 = 1 and csa15 = 1; otherwise 0
   inputs: PBG_simple_molecule (activates), H2O_simple_molecule_cell (activates), HMBS:DIPY_complex (activates)
   Reactome ID: R-HSA-189406.2
- URO3_simple_molecule: level 1 if sa105 = 1 and sa112 = 1; otherwise 0
   inputs: HMBL_simple_molecule (activates), UROS (activates)
   Reactome ID: R-HSA-189488.1
- COPRO3_simple_molecule_cell: level 1 if sa111 = 1 and sa114 = 1; otherwise 0
   inputs: URO3_simple_molecule (activates), UROD (activates)
   Reactome ID: R-HSA-189425.1
- COPRO3_simple_molecule_mitochondrion: level 1 if sa113 = 1; otherwise 0
   inputs: COPRO3_simple_molecule_cell (activates)
   Reactome ID: R-HSA-189467.2
- PPGEN9_simple_molecule: level 1 if sa115 = 1 and sa121 = 1 and sa118 = 1; otherwise 0
   inputs: COPRO3_simple_molecule_mitochondrion (activates), O2_simple_molecule_mitochondrion (activates), CPOX (activates)
   Reactome ID: R-HSA-189421.1
- PRIN9_simple_molecule_mitochondrion: level 1 if sa116 = 1 and sa121 = 1 and csa17 = 1; otherwise 0
   inputs: PPGEN9_simple_molecule (activates), O2_simple_molecule_mitochondrion (activates), PPO:FAD_complex (activates)
   Reactome ID: R-HSA-189423.1
- CO2_simple_molecule_mitochondrion: level 1 if sa115 = 1 and sa121 = 1 and sa118 = 1; otherwise 0
   inputs: COPRO3_simple_molecule_mitochondrion (activates), O2_simple_molecule_mitochondrion (activates), CPOX (activates)
   Reactome ID: R-HSA-189421.1
- H2O2_simple_molecule: level 1 if sa115 = 1 and sa121 = 1 and sa118 = 1 or sa116 = 1 and sa121 = 1 and csa17 = 1; otherwise 0
   inputs: COPRO3_simple_molecule_mitochondrion (activates), O2_simple_molecule_mitochondrion (activates), CPOX (activates), PPGEN9_simple_molecule (activates), PPO:FAD_complex (activates)
   Reactome ID: R-HSA-189421.1 Reactome ID: R-HSA-189423.1
- Ferroptosis_phenotype: level 1 if sa130 = 1; otherwise 0
   inputs: Lipid Peroxide_simple_molecule (activates)
   PMID 26794443, PMID 30692038
- Lipid Peroxide_simple_molecule: level 1 if sa128 = 1 and sa165 = 1; otherwise 0
   inputs: Poly-unsaturated fatty acid_simple_molecule (activates), Reactive Oxygen Species_simple_molecule (activates)
   PMID 26794443, PMID 30692038
- Fe2+_ion_default_compartment: level 1 if sa28 = 1 and csa12 = 1 or sa28 = 1 and csa22 = 1 or sa138 = 1 and sa195 = 1 and csa13 = 1; otherwise 0
   inputs: Fe2+_ion_cell (activates), SLC40A1:CP:Cu2+_complex (activates), SLC40A1:HEPH:Cu2+_complex (activates), Fe3+_ion_default_compartment (activates), e-_ion_default_compartment (activates), CYBRD1:Heme_complex (activates)
   Reactome ID: R-HSA-904830.1 Reactome ID: R-HSA-442368.2 Reactome ID: R-HSA-917805.3
- Fe3+_ion_default_compartment: level 1 if sa135 = 1 and sa156 = 1 and sa157 = 1 and csa12 = 1 or sa135 = 1 and sa157 = 1 and sa156 = 1 and csa22 = 1; otherwise 0
   inputs: Fe2+_ion_default_compartment (activates), O2_simple_molecule_default_compartment (activates), H+_ion_default_compartment (activates), SLC40A1:CP:Cu2+_complex (activates), SLC40A1:HEPH:Cu2+_complex (activates)
   Reactome ID: R-HSA-917891.2 Reactome ID: R-HSA-917933.2
- SLC40A1_rna: level 1 if sa43 = 1; otherwise 0
   inputs: NRF2_phosphorylated_nucleus (activates)
   PMID 30692038
   PMID: 21303654 PMID: 30692038
- FTH1_rna: level 1 if sa43 = 1; otherwise 0
   inputs: NRF2_phosphorylated_nucleus (activates)
   PMID 30692038
- FTL_rna: level 1 if sa43 = 1; otherwise 0
   inputs: NRF2_phosphorylated_nucleus (activates)
   PMID 30692038
- FECH_rna: level 1 if sa43 = 1; otherwise 0
   inputs: NRF2_phosphorylated_nucleus (activates)
   PMID 30692038, PMID 23766848
- BLVRA_rna: level 1 if sa43 = 1; otherwise 0
   inputs: NRF2_phosphorylated_nucleus (activates)
   PMID 30692038
- BLVRB_rna: level 1 if sa43 = 1; otherwise 0
   inputs: NRF2_phosphorylated_nucleus (activates)
   PMID 30692038
- Fe(3+)O(OH)_simple_molecule: level 1 if sa28 = 1 and sa24 = 1 and sa104 = 1 and csa11 = 1; otherwise 0
   inputs: Fe2+_ion_cell (activates), O2_simple_molecule_cell (activates), H+_ion_cell (activates), Ferritin_complex (activates)
   https://identifiers.org/reactome:R-HSA-1562626.1
- H2O_simple_molecule_default_compartment: level 1 if sa135 = 1 and sa156 = 1 and sa157 = 1 and csa12 = 1 or sa135 = 1 and sa157 = 1 and sa156 = 1 and csa22 = 1; otherwise 0
   inputs: Fe2+_ion_default_compartment (activates), O2_simple_molecule_default_compartment (activates), H+_ion_default_compartment (activates), SLC40A1:CP:Cu2+_complex (activates), SLC40A1:HEPH:Cu2+_complex (activates)
   Reactome ID: R-HSA-917891.2 Reactome ID: R-HSA-917933.2
- Reactive Oxygen Species_simple_molecule: level 1 if sa28 = 1 or sa31 = 0; otherwise 0
   inputs: Fe2+_ion_cell (activates), CO_simple_molecule (inhibits)
   PMID 26794443, PMID 30692038, PMID 28356568, PMID 25770182
- Lipid alcohol_simple_molecule: level 1 if sa130 = 1 and sa167 = 1; otherwise 0
   inputs: Lipid Peroxide_simple_molecule (activates), GPX4 (activates)
   PMID 26794443, PMID 30692038
- HMOX1_cell_active: level 1 if sa29 = 1 and sa169 = 1; otherwise 0
   inputs: HMOX1_cell (activates), ORF3a (activates)
   Could not find this site in identifiers.org. This interaction is described in the Gordon et.al. preprint. https://www.biorxiv.org/content/10.1101/2020.03.22.002386v3
- NRF2_phosphorylated_cell: level 1 if (sa190 = 1 or sa526 = 1) and sa6 = 1; otherwise 0
   inputs: NRF2_empty (activates), PKC (activates), CK2 (activates)
   PMID 31692987, PMID 12198130
- Heme_simple_molecule_default_compartment: level 1 if sa21 = 1 and sa196 = 1 or sa21 = 1 and sa203 = 1 and sa26 = 1 and sa198 = 1; otherwise 0
   inputs: Heme_simple_molecule_cell (activates), FLVCR1-1 (activates), ATP_simple_molecule (activates), H2O_simple_molecule_cell (activates), ABCG2 (activates)
   Reactome ID: R-HSA-917892.2 Reactome ID: R-HSA-917979.2
- ADP_simple_molecule: level 1 if sa21 = 1 and sa203 = 1 and sa26 = 1 and sa198 = 1; otherwise 0
   inputs: Heme_simple_molecule_cell (activates), ATP_simple_molecule (activates), H2O_simple_molecule_cell (activates), ABCG2 (activates)
   Reactome ID: R-HSA-917979.2
- Pi_simple_molecule: level 1 if sa21 = 1 and sa203 = 1 and sa26 = 1 and sa198 = 1; otherwise 0
   inputs: Heme_simple_molecule_cell (activates), ATP_simple_molecule (activates), H2O_simple_molecule_cell (activates), ABCG2 (activates)
   Reactome ID: R-HSA-917979.2
- Transferrin: level 1 if csa31 = 1; otherwise 0
   inputs: TFRC:TF_complex_cell (activates)
   Reactome ID: R-HSA-917839.1
- Fe3+_ion_endosome: level 1 if csa29 = 1; otherwise 0
   inputs: TFRC:holoTF_complex_endosome (activates)
   Reactome ID: R-HSA-917835.1
- Fe2+_ion_endosome: level 1 if sa229 = 1 and sa242 = 1 and sa243 = 1; otherwise 0
   inputs: Fe3+_ion_endosome (activates), e-_ion_endosome (activates), STEAP3 (activates)
   Reactome ID: R-HSA-917811.1
- NRF2_ubiquitinated: level 1 if csa10 = 1; otherwise 0
   inputs: Ubiquitin Ligase Complex_complex_cell (csa10) (activates)
- NLRP3_cell: level 1 if csa72 = 1; otherwise 0
   inputs: NLRP3:SUGT1:HSP90_complex (activates)
- TXNIP: level 1 if csa69 = 1 and sa165 = 1; otherwise 0
   inputs: Thioredoxin:TXNIP_complex (activates), Reactive Oxygen Species_simple_molecule (activates)
   Reactome ID: R-HSA-1250253.2
- TXN_cell (sa366): level 1 if csa69 = 1 and sa165 = 1 or sa364 = 1 and sa165 = 1; otherwise 0
   inputs: Thioredoxin:TXNIP_complex (activates), Reactive Oxygen Species_simple_molecule (activates), TXN_cell (sa364) (activates)
   Reactome ID: R-HSA-1250253.2 Reactome ID: R-HSA-1250280.1
- NLRP3_rna: level 1 if csa101 = 1; otherwise 0
   inputs: Nf-KB Complex_complex (activates)
   https://identifiers.org/reactome:R-HSA-9603905.2
- CASP1_cell (sa382): level 1 if csa78 = 1 and sa381 = 1; otherwise 0
   inputs: NLRP3 oligomer:ASC:Caspase1_complex (activates), CTSG (activates)
   Reactome ID: R-HSA-448678.3
- CASP1_cell (sa385): level 1 if csa78 = 1 and sa381 = 1; otherwise 0
   inputs: NLRP3 oligomer:ASC:Caspase1_complex (activates), CTSG (activates)
   Reactome ID: R-HSA-448678.3
- proIL-1B_cell (sa460): level 1 if sa462 = 1 and csa93 = 1; otherwise 0
   inputs: proIL-1B_cell (sa462) (activates), Caspase-1 Tetramer_complex (activates)
   Reactome ID: R-HSA-448703.4
- proIL-18_cell (sa461): level 1 if sa463 = 1 and csa93 = 1; otherwise 0
   inputs: proIL-18_cell (sa463) (activates), Caspase-1 Tetramer_complex (activates)
   Reactome ID: R-HSA-448703.4
- IL-1B_cell: level 1 if sa462 = 1 and csa93 = 1; otherwise 0
   inputs: proIL-1B_cell (sa462) (activates), Caspase-1 Tetramer_complex (activates)
   Reactome ID: R-HSA-448703.4
- IL-18_cell: level 1 if sa463 = 1 and csa93 = 1; otherwise 0
   inputs: proIL-18_cell (sa463) (activates), Caspase-1 Tetramer_complex (activates)
   Reactome ID: R-HSA-448703.4
- IL-1B_default_compartment: level 1 if sa464 = 1; otherwise 0
   inputs: IL-1B_cell (activates)
   Reactome ID: R-HSA-449058.1
- IL-18_default_compartment: level 1 if sa465 = 1; otherwise 0
   inputs: IL-18_cell (activates)
   Reactome ID: R-HSA-449058.1
- NLRP3_cell_active: level 1 if (csa74 = 1 or sa471 = 1 or sa528 = 1 or sa527 = 1 or sa469 = 1 or sa494 = 1 or sa495 = 1 or sa165 = 1) and sa362 = 1; otherwise 0
   inputs: NLRP3_cell (activates), TXNIP:NLRP3_complex (activates), SARS E (activates), PAMPs_phenotype (activates), DAMPs_phenotype (activates), SARS Orf3a (activates), NLRP3 Elicitor Small Molecules_simple_molecule (activates), NLRP3 Elicitor Proteins (activates), Reactive Oxygen Species_simple_molecule (activates)
   PMID 29789363, PMID 28741645, PMID 26331680, PMID 25770182, PMID 28356568, PMID 25847972
   Elicitor Small Molecules: Reactome ID: R-HSA-1306876.2 Elicitor Proteins: Reactome ID: R-HSA-844440.2

This is source.raw (SBML model, repository sybila/biodivine-boolean-models).

Organism: Homo sapiens